Pathway figure: Thermally Stable and Energy Efficient Newly Synthesized Bipolar Emitters for Yellow and Green OLED Devices
Paper: Thermally Stable and Energy Efficient Newly Synthesized Bipolar Emitters for Yellow and Green OLED Devices. Anil Kumar, et al. Molecules. 2026 Jan;31(1). PMC12787045, F1

Caption: Synthetic pathway for preparation of the key starting compounds 2–7
